MNXR198218: glucosyltransferase II (LPS O16 antigen biosynthesis)

Reaction: UDP (MNXM1102128) + beta-D-Galf-(1->6)-alpha-D-Glc-(1->3)-alpha-L-Rha-(1->3)-alpha-D-GlcNAc-PP-Und (MNXM1371991) + H(+) (MNXM1) = UDP-alpha-D-glucose (MNXM1364019) + galactofuranosyl-glucosyl-O-acetyl-rhamanosyl-N-acetylglucosamyl-undecaprenyl diphosphate (MNXM1371919)
Mass and charge balanced.

The same reaction in each source database:
- ModelSEED rxn09029 (glucosyltransferase II (LPS O16 antigen biosynthesis); O16GLCT2): UDP-glucose + galactofuranosyl-glucosyl-O-acetyl-rhamanosyl-N-acetylglucosamyl-undecaprenyl diphosphate = UDP + O16 antigen undecaprenyl diphosphate
